Relations of Homo sapiens EIF4G1 in Comparative Toxicogenomics Database, through Pathway Commons
Gene-to-gene relations here were derived automatically, often by joining two papers through a shared chemical. They need not mean that one gene acts on the other.

EIF4G1 has its expression controlled by ESR2 [PMID 20884965]; INS [PMID 28628672]; NAT10 [PMID 35877022].
EIF4G1 has its state changed by AQP7 [PMID 11972053, 12781867, 32406909]; AQP9 [PMID 11972053, 12781867, 19341753, 32406909]; AS3MT [PMID 12781867, 28537708, 32406909]; CTSL [PMID 12781867, 23968587, 32406909]; CXCL8 [PMID 25435355, 28238931]; GSTO1 [PMID 12781867, 16930657, 32406909]; HSPA1A [PMID 25435355, 31730894]; MAPK14 [PMID 12781867]; OGA; PNP [PMID 12781867, 12928150, 19248796, 32406909]; SLCO1B1 [PMID 12781867, 16479312, 32406909].
EIF4G1 is affected by 17beta-estradiol [PMID 16033851]; 2-(2-amino-3-methoxyphenyl)chromen-4-one [PMID 12781867]; 2-methylcholine [PMID 21179406]; 2-palmitoylglycerol [PMID 37199045]; 3-isobutyl-1-methyl-7H-xanthine [PMID 28628672]; 4,4'-sulfonyldiphenol [PMID 28628672, 31601247, 34186270]; 5-aza-2'-deoxycytidine [PMID 17908484]; 7-methyl-GTP; Arsenic Trioxide [PMID 15894607, 23911876]; FR900359 [PMID 37730182]; LY294002 [PMID 12781867]; SB 203580 [PMID 12781867]; Selenium [PMID 19244175]; U0126 [PMID 12781867]; Vitamin E [PMID 19244175]; acrolein [PMID 32699268]; aflatoxin B1 [PMID 27153756, 30157460]; all-trans-retinoic acid [PMID 15894607]; alpha-pinene [PMID 32699268]; arsenite(3-) [PMID 12781867, 32406909]; benzo[a]pyrene [PMID 25435355, 27901495]; bis(2-chloroethyl) sulfide [PMID 19845377]; bisphenol A [PMID 28628672, 29275510, 31601247, 34186270]; bisphenol F [PMID 28628672, 34186270]; bleomycin A5 [PMID 21040473].
EIF4G1 is affected by cadmium dichloride [PMID 33129824]; caffeine [PMID 35688186]; carbamazepine [PMID 24752500]; cisplatin [PMID 27594783]; cobalt dichloride [PMID 19320972]; coumarin [PMID 35688186]; curcumin [PMID 18790744]; decabromodiphenyl ether [PMID 31675489]; dexamethasone [PMID 28628672]; diclofenac [PMID 24752500]; dicrotophos [PMID 28302478]; disodium selenite [PMID 18175754]; doxorubicin [PMID 29803840]; enzyme inhibitor [PMID 23301498]; everolimus [PMID 16033851]; fulvestrant [PMID 31601247]; genistein [PMID 20884965]; indometacin [PMID 28628672]; ivermectin [PMID 32959892]; lycopene [PMID 16886892]; methyl methanesulfonate [PMID 23649840]; methylmercury chloride [PMID 23179753, 26272509]; nickel sulfate [PMID 18651567]; ozone [PMID 32699268]; paracetamol [PMID 21420995, 33387578].
EIF4G1 is affected by phorbol 13-acetate 12-myristate; ribonucleotide; sirolimus [PMID 25940091]; sodium arsenite [PMID 30528433, 34032870]; tebufenpyrad [PMID 33512557]; testosterone enanthate [PMID 17440010]; thimerosal [PMID 27188386]; torcetrapib [PMID 23228038]; valproic acid [PMID 23179753, 25979313, 29154799]; volatile organic compound [PMID 32699268]; vorinostat [PMID 27188386].
EIF4G1 is in a complex with EIF4E [PMID 9878069, 14681455, 17097148, 18651095, 19239892, 29169064]; G3BP1; PABPC1 [PMID 10205060]; RPL32; RPS20; RPS6.